A compound

[Properties]
  Formula: C17H27NO3S
  Exact mass: 325.1712
  Mol weight: 325.4662

[Classification]
  Pesticides > Pesticides > Herbicides > Cyclohexene oxime herbicides

This compound is Cycloxydim.
KEGG compound C10913

[Cross-references]
  CAS: 101205-02-1
  PubChem: 13096
  ChEBI: 4033
  NIKKAJI: J94.769E
